# 2-oxoadipate dioxygenase/decarboxylase
KEGG ortholog K25986
Symbol: ydcJ
EC: 1.13.11.93

Reactions catalysed
* 2-Oxoadipate + Oxygen <=> (R)-2-Hydroxyglutarate + CO2 (R13011)

Pathways
* Lysine degradation (map00310)
* Metabolic pathways (map01100)
* Microbial metabolism in diverse environments (map01120)

Modules
* Lysine degradation, bacteria, L-lysine => D-lysine => succinate (M00960)

Functional classification
* Enzymes > 1. Oxidoreductases > 1.13  Acting on single donors with incorporation of molecular oxygen (oxygenases) > 1.13.11  With incorporation of two atoms of oxygen > 1.13.11.93  2-oxoadipate dioxygenase/decarboxylase

Genes in model organisms
* Escherichia coli K-12 MG1655: ydcJ

Cross-references
* COG: COG5383

References
* Thompson MG et al. Massively Parallel Fitness Profiling Reveals Multiple Novel Enzymes in Pseudomonas putida Lysine Metabolism. mBio 10:e02577-18 (2019) doi:10.1128/mBio.02577-18
